Pathway figure: TNF axis in cancer progression and metastasis
Paper: The diverse roles of the TNF axis in cancer progression and metastasis. Boram Ham, et al. Trends Cancer Res. ;11(1):1-27. PMC5138060, F1
Candidate Homo sapiens genes, from OCR of the figure and alias matching: TNF, TRAF2, TRADD, FADD

Caption: Following TNF stimulation, TNFR1 sequentially recruits TNFR-associated death domain (TRADD), FAS-associated death domain (FADD) and caspase-8 leading to Caspase-3 activation and apoptosis. Both receptors can also recruit TNFR-associated factor 2 (TRAF2), MAP/ERK kinase kinase 1 (MEKK1) and MAPK kinase 7 (MKK7) leading to activation of the JNK pathway and the transcription factor AP-1. Recruitment of receptor-interacting protein (RIP) via TRAF2 leads to activation of p38 MAPK via MKK3. RIP recruitment can also lead to NF-κB activation via the inhibitor of NF-κB kinase (IKK) complex. These three pathways ultimately lead to inflammation and survival. (Adapted from Aggarwal, B. B. 2003, Nat. Rev. Immunol., 3, 745–756, with permission from Macmillan Publishers Ltd.).
